Organism: Pseudomonas aeruginosa PAO1
Location: Cytoplasmic Membrane
Specific function: sodium:malonate symporter activity

Gene Ontology
Function: sodium:malonate symporter activity

Protein: malonate transporter MadM (PA0216); also called madM